MNXR130262: butyrate--acetoacetate CoA-transferase

Reaction: acetoacetyl-CoA (MNXM1103802) + 2-methylpropanoate (MNXM1137660) = 2-methylpropanoyl-CoA (MNXM1104531) + acetoacetate (MNXM729595)
Mass and charge balanced.
Compounds:
- acetoacetyl-CoA (MNXM1103802; chebi:57286), C25H36N7O18P3S, charge -4, SMILES CC(=O)CC(=O)SCCNC(=O)CCNC(=O)[C@H](O)C(C)(C)COP(=O)([O-])OP(=O)([O-])OC[C@H]1O[C@@H](N2C=NC3=C2N=CN=C3N)[C@H](O)[C@@H]1OP(=O)([O-])[O-]
- 2-methylpropanoate (MNXM1137660; chebi:48944), C4H7O2, charge -1, SMILES CC(C)C(=O)[O-]
- 2-methylpropanoyl-CoA (MNXM1104531; chebi:57338), C25H38N7O17P3S, charge -4, SMILES CC(C)C(=O)SCCNC(=O)CCNC(=O)[C@H](O)C(C)(C)COP(=O)([O-])OP(=O)([O-])OC[C@H]1O[C@@H](N2C=NC3=C2N=CN=C3N)[C@H](O)[C@@H]1OP(=O)([O-])[O-]
- acetoacetate (MNXM729595; chebi:13705), C4H5O3, charge -1, SMILES CC(=O)CC(=O)[O-]
EC numbers: 2.8.3.9 (butyrate--acetoacetate CoA-transferase)

The same reaction in each source database:
- SABIO-RK 11111: Acetoacetyl-CoA + Isobutanoate = Acetoacetate + 2-Methylpropanoyl-CoA
